Riboflavin biosynthesis in Mycobacterium leprae (strain Br4923)

Class: Cofactor biosynthesis

Sub-pathway: riboflavin from 2-hydroxy-3-oxobutyl phosphate and 5-amino-6-(D-ribitylamino)uracil
Step 1 of 2: 6,7-dimethyl-8-ribityllumazine synthase, gene ribH (MLBr00560), UniProt B8ZUN3, EC 2.5.1.78
  (2S)-2-hydroxy-3-oxobutyl phosphate + 5-amino-6-(D-ribitylamino)uracil = 6,7-dimethyl-8-(1-D-ribityl)lumazine + phosphate + 2 H2O + H(+) [RHEA:26152]
  Function: Catalyzes the formation of 6,7-dimethyl-8-ribityllumazine by condensation of 5-amino-6-(D-ribitylamino)uracil with 3,4-dihydroxy-2-butanone 4-phosphate. This is the penultimate step in the biosynthesis of riboflavin.
  Evidence for the pathway: by sequence model
